L-tryptophan degradation via pyruvate pathway in Hyphomonas neptunium (strain ATCC 15444)

Class: Amino-acid degradation

Sub-pathway: indole and pyruvate from L-tryptophan
Step 1 of 1: Tryptophanase, gene tnaA (HNE_0810), UniProt Q0C406, EC 4.1.99.1
  L-tryptophan + H2O = indole + pyruvate + NH4(+) [RHEA:19553]
  Cofactors: pyridoxal 5'-phosphate
  Evidence for the pathway: by sequence model
